Emerging Biomarkers Beyond Leukotrienes for the Management of Nonsteroidal Anti-inflammatory Drug (NSAID)-Exacerbated Respiratory Disease
Emerging Biomarkers Beyond Leukotrienes for the Management of Nonsteroidal Anti-inflammatory Drug (NSAID)-Exacerbated Respiratory Disease. Hyo-In Rhyou, et al. Allergy Asthma Immunol Res. 2022 Mar;14(2):153-167. PMC8914608, F1

COX, cyclooxygenase; LO, lipoxygenase; LT, leukotriene; cysLT, cysteinyl leukotriene; PG, prostaglandin; TX, thromboxane; NERD, nonsteroidal anti-inflammatory drug-exacerbated respiratory disease; TP, thromboxane prostanoid; DP, D-prostanoid; CRTH2, chemoattractant receptor-homologous molecule expressed on TH2 cells; HPETE, hydroperoxyeicosatetraenoic acid.
